PHACTR2: innate immunity interactions
Curated in InnateDB. Organism: Homo sapiens.

- PHACTR2 interacts with ELAVL1 (physical association; PHACTR2 rna). anti bait coimmunoprecipitation, epithelial cell, cervical cancer cell line, PMID 19322201
- PLCG1 interacts with PHACTR2 (physical association). peptide array, PMID 17474147